Lipoprotein biosynthesis (diacylglyceryl transfer) in Escherichia coli (strain 55989 / EAEC)

Class: Protein modification

Member: Phosphatidylglycerol--prolipoprotein diacylglyceryl transferase, gene lgt (EC55989_3104), UniProt B7LF05, EC 2.5.1.145
  L-cysteinyl-[prolipoprotein] + a 1,2-diacyl-sn-glycero-3-phospho-(1'-sn-glycerol) = an S-1,2-diacyl-sn-glyceryl-L-cysteinyl-[prolipoprotein] + sn-glycerol 1-phosphate + H(+) [RHEA:56712]
  Location: Cell inner membrane; Multi-pass membrane protein
  Evidence for the pathway: by sequence model
